Mgrn1 (MGI:MGI:2447670)
Organism: Mus musculus
Type: Gene Ontology causal activity model

Annotated activities:
- Mgrn1 acts causally upstream of or within protein polyubiquitination [direct assay: PMID 12560552]
- Mgrn1 has ubiquitin protein ligase activity [direct assay: PMID 12560552]